MYL10: pathway-derived functional interactions
Reactome functional interaction network. Organism: Homo sapiens.

MYL10 acts on [catalysis, same complex, shared input] CALD1, ITGA1, ITGB5, LMOD1, PXN, SORBS1, SORBS3, TLN1, TPM1, TPM2, TPM3, TPM4, VCL.
MYL10 acts on and is acted on by [catalysis, same complex, shared input] MYH11.
MYL10 acts on and is acted on by [catalysis, shared input] MYL11, MYL12A, MYL12B, MYL5, MYL6, MYL6B, MYL7, MYL9.
MYL10 is acted on by [catalysis] MYLK.
MYL10 is functionally linked, without direction, to [same reaction] CALM3.